23S rRNA pseudouridine(2605) synthase
Rhea reaction RHEA:42520

Enzyme classification: EC 5.4.99.22, 23S rRNA pseudouridine(2605) synthase
Equation: uridine(2605) in 23S rRNA = pseudouridine(2605) in 23S rRNA
Left side:
- uridine(2605) in 23S rRNA: GENERIC:10095; reactive part UMP residue (CHEBI:65315, position 2605)
Right side:
- pseudouridine(2605) in 23S rRNA: GENERIC:10096; reactive part psi-uridine residue (CHEBI:65314, position 2605)
Reaction SMILES (left to right): *O[C@H]1[C@@H](O)[C@H](N2C=CC(=O)NC2=O)O[C@@H]1COP(*)(=O)[O-]>>*O[C@H]1[C@@H](O)[C@H](C2=CNC(=O)NC2=O)O[C@@H]1COP(*)(=O)[O-]
Status: approved, chemically balanced.
Gene Ontology function: GO:0160139 23S rRNA pseudouridine(2605) synthase activity
Cross-references: EcoCyc RXN-11836; MetaCyc RXN-11836
Specific form of: a uridine in rRNA = a pseudouridine in rRNA (RHEA:54568)

Enzymes curated in Swiss-Prot (21 proteins, 21 organisms):
- Escherichia coli (strain K12): rluB, Ribosomal large subunit pseudouridine synthase B (P37765; experimental; PMID:11720289)
- Bacillus subtilis (strain 168): rluB, Ribosomal large subunit pseudouridine synthase B (P35159)
- Buchnera aphidicola subsp. Acyrthosiphon pisum (strain APS) (Acyrthosiphon pisum symbiotic bacterium): rluB, Ribosomal large subunit pseudouridine synthase B (P57369)
- Buchnera aphidicola subsp. Baizongia pistaciae (strain Bp): rluB, Ribosomal large subunit pseudouridine synthase B (Q89AL1)
- Buchnera aphidicola subsp. Schizaphis graminum (strain Sg): rluB, Ribosomal large subunit pseudouridine synthase B (P42395)
- Escherichia coli O157:H7: rluB, Ribosomal large subunit pseudouridine synthase B (Q8X4Q8)
- Escherichia coli O6:H1 (strain CFT073 / ATCC 700928 / UPEC): rluB, Ribosomal large subunit pseudouridine synthase B (Q8FHV4)
- Haemophilus influenzae (strain ATCC 51907 / DSM 11121 / KW20 / Rd): rluB, Ribosomal large subunit pseudouridine synthase B (P45104)
- Pasteurella multocida (strain Pm70): rluB, Ribosomal large subunit pseudouridine synthase B (Q9CMY9)
- Pseudomonas aeruginosa (strain ATCC 15692 / DSM 22644 / CIP 104116 / JCM 14847 / LMG 12228 / 1C / PRS 101 / PAO1): rluB, Ribosomal large subunit pseudouridine synthase B (Q9HZ55)
- Salmonella typhi: rluB, Ribosomal large subunit pseudouridine synthase B (Q8Z7D5)
- Salmonella typhimurium (strain LT2 / SGSC1412 / ATCC 700720): rluB, Ribosomal large subunit pseudouridine synthase B (Q8ZP51)
- Shigella flexneri: rluB, Ribosomal large subunit pseudouridine synthase B (P59815)
- Vibrio cholerae serotype O1 (strain ATCC 39315 / El Tor Inaba N16961): rluB, Ribosomal large subunit pseudouridine synthase B (Q9KSS7)
- Vibrio parahaemolyticus serotype O3:K6 (strain RIMD 2210633): rluB, Ribosomal large subunit pseudouridine synthase B (Q87NB7)
- Vibrio vulnificus (strain CMCP6): rluB, Ribosomal large subunit pseudouridine synthase B (Q8D8C0)
- Xanthomonas campestris pv. campestris (strain ATCC 33913 / DSM 3586 / NCPPB 528 / LMG 568 / P 25): rluB, Ribosomal large subunit pseudouridine synthase B (Q8P8M6)
- Xanthomonas citri pv. citri (strain 306): rluB, Ribosomal large subunit pseudouridine synthase B (Q8PK58)
- Xylella fastidiosa (strain 9a5c): rluB, Ribosomal large subunit pseudouridine synthase B (Q9PAP2)
- Xylella fastidiosa (strain Temecula1 / ATCC 700964): rluB, Ribosomal large subunit pseudouridine synthase B (Q87BI2)
- Yersinia pestis: rluB, Ribosomal large subunit pseudouridine synthase B (Q8ZEG0)

Literature: PMID:11720289, PMID:17337586
